# TRDC
Organism: Homo sapiens
Identifier: B7Z8K6
Protein name: T cell receptor delta constant

Regulation collected from pathway and interaction resources:
FOXP3 (Forkhead box protein P3) regulates transcription of TRDC [HTRIdb; PMID 20554955]
Binding partners, no direction known: TRGC1 [HINT, InnateDB; PMID 38657677, 24076636]; TRGC1 [HINT, InnateDB; PMID 38657677, 24076636]

Intercellular roles and location: cell surface, plasma membrane, plasma membrane transmembrane, receptor, transmembrane